(2E,9Z,12Z,15Z,18Z)-tetracosapentaenoyl-CoA + NADPH + H(+) = (9Z,12Z,15Z,18Z)-tetracosatetraenoyl-CoA + NADP(+)
Rhea reaction RHEA:39347

Left side:
- (2E,9Z,12Z,15Z,18Z)-tetracosapentaenoyl-CoA [(2E,9Z,12Z,15Z,18Z)-tetracosapentaenoyl-CoA(4−)]: CHEBI:76418; formula C45H68N7O17P3S, charge -4; SMILES CCCCC/C=C\C/C=C\C/C=C\C/C=C\CCCCC/C=C/C(=O)SCCNC(=O)CCNC(=O)[C@H](O)C(C)(C)COP(=O)([O-])OP(=O)([O-])OC[C@H]1O[C@@H](n2cnc3c(N)ncnc32)[C@H](O)[C@@H]1OP(=O)([O-])[O-]
- NADPH [NADPH(4−)]: CHEBI:57783; formula C21H26N7O17P3, charge -4; SMILES NC(=O)C1=CN([C@@H]2O[C@H](COP(=O)([O-])OP(=O)([O-])OC[C@H]3O[C@@H](n4cnc5c(N)ncnc54)[C@H](OP(=O)([O-])[O-])[C@@H]3O)[C@@H](O)[C@H]2O)C=CC1
- H(+) [hydron]: CHEBI:15378; formula H, charge 1; SMILES [H+]
Right side:
- (9Z,12Z,15Z,18Z)-tetracosatetraenoyl-CoA [(9Z,12Z,15Z,18Z)-tetracosatetraenoyl-CoA(4−)]: CHEBI:74087; formula C45H70N7O17P3S, charge -4; SMILES CCCCC/C=C\C/C=C\C/C=C\C/C=C\CCCCCCCC(=O)SCCNC(=O)CCNC(=O)[C@H](O)C(C)(C)COP(=O)([O-])OP(=O)([O-])OC[C@H]1O[C@@H](n2cnc3c(N)ncnc32)[C@H](O)[C@@H]1OP(=O)([O-])[O-]
- NADP(+) [NADP(3−)]: CHEBI:58349; formula C21H25N7O17P3, charge -3; SMILES NC(=O)c1ccc[n+]([C@@H]2O[C@H](COP(=O)([O-])OP(=O)([O-])OC[C@H]3O[C@@H](n4cnc5c(N)ncnc54)[C@H](OP(=O)([O-])[O-])[C@@H]3O)[C@@H](O)[C@H]2O)c1
Reaction SMILES (left to right): CCCCC/C=C\C/C=C\C/C=C\C/C=C\CCCCC/C=C/C(=O)SCCNC(=O)CCNC(=O)[C@H](O)C(C)(C)COP(=O)([O-])OP(=O)([O-])OC[C@H]1O[C@@H](N2C=NC3=C2N=CN=C3N)[C@H](O)[C@@H]1OP(=O)([O-])[O-].NC(=O)C1=CN([C@@H]2O[C@H](COP(=O)([O-])OP(=O)([O-])OC[C@H]3O[C@@H](N4C=NC5=C4N=CN=C5N)[C@H](OP(=O)([O-])[O-])[C@@H]3O)[C@@H](O)[C@H]2O)C=CC1.[H+]>>CCCCC/C=C\C/C=C\C/C=C\C/C=C\CCCCCCCC(=O)SCCNC(=O)CCNC(=O)[C@H](O)C(C)(C)COP(=O)([O-])OP(=O)([O-])OC[C@H]1O[C@@H](N2C=NC3=C2N=CN=C3N)[C@H](O)[C@@H]1OP(=O)([O-])[O-].NC(=O)C1=CC=C[N+]([C@@H]2O[C@H](COP(=O)([O-])OP(=O)([O-])OC[C@H]3O[C@@H](N4C=NC5=C4N=CN=C5N)[C@H](OP(=O)([O-])[O-])[C@@H]3O)[C@@H](O)[C@H]2O)=C1
Status: approved, chemically balanced.
Gene Ontology function: GO:0019166 trans-2-enoyl-CoA reductase (NADPH) activity
Specific form of: a very-long-chain 2,3-saturated fatty acyl-CoA + NADP(+) = a very-long-chain (2E)-enoyl-CoA + NADPH + H(+) (RHEA:14473)

Literature: PMID:12482854
